ERG13 (SGD:S000004595)
GO-CAM causal activity model. Organism: Saccharomyces cerevisiae S288C.

Annotated activities:
- ERG13 has hydroxymethylglutaryl-CoA synthase activity [PMID 6148937, PMID 9784867]
- ERG13 acts in ergosterol biosynthetic process [PMID 6148937]
Other statements:
- ERG13 (located in nucleus) [PMID 14562095]